A KEGG ortholog group

Name of this ortholog: ubiquitin carboxyl-terminal hydrolase 54
KEGG ortholog K27920
Symbol: USP54
EC: 3.4.19.12

Genes in model organisms:
  Homo sapiens (human): USP54
  Mus musculus (house mouse): Usp54
  Drosophila melanogaster (fruit fly): ec
  Rattus norvegicus (rat): Usp54
